VSTM5 (Homo sapiens): relations recorded in Comparative Toxicogenomics Database

VSTM5 is affected by aflatoxin B1 [PMID 27153756, 30157460]; aristolochic acid A [PMID 33212167]; benzo[a]pyrene [PMID 27901495].